COG1: pathway-derived functional interactions
Reactome functional interaction network. Organism: Homo sapiens.

- COG1 is acted on by [activation] RAB33B, RAB43.
- COG1 is functionally linked, without direction, to [same complex, shared input] ANK1, ANK2, ANK3, ARCN1, ARFRP1, ARL1, BET1, BET1L, CD55, CD59, COPA, COPB1, COPB2, COPE, COPG1, COPG2, COPZ1, COPZ2, CUX1, FOLR1, GCC1, GCC2, GOLGA1, GOLGA2, GOLGA4, GOLGA5, GOLGB1, GOLIM4, GORASP1, GOSR1, GOSR2, INS, KDELR1, RAB1B, RAB30, RAB36, RAB39A, RAB41, RAB6A, RGP1, RIC1, SNAP29, SPTA1, SPTAN1, SPTB, SPTBN1, SPTBN2, SPTBN4, SPTBN5, STX16, STX5, STX6, SYS1, TMED10, TMED2, TMED3, TMED7, TMED9, TMEM115, TMF1, USO1, VAMP4, VPS45, VPS51, VPS52, VPS53, VPS54, VTI1A, YKT6.
- COG1 is functionally linked, without direction, to [same complex] COG2, COG3, COG4, COG5, COG6, COG7, COG8.
- COG1 is functionally linked, without direction, to [shared input] ACTR10, ACTR1A, CAPZA1, CAPZA2, CAPZA3, CAPZB, DCTN1, DCTN2, DCTN3, DCTN4, DCTN5, DCTN6, DYNC1H1, DYNC1I1, DYNC1I2, DYNC1LI1, DYNC1LI2, DYNLL1, DYNLL2.